MNXR103587: RE1954

Reaction: H(+) (MNXM1) + 15-oxo-lipoxin A4 (MNXM734315) + NADPH (MNXM738702) = NADP(+) (MNXM5) + 13,14-dihydro-15-oxo-lipoxin A4 (MNXM734282)
Mass and charge balanced.
Compounds:
- H(+) (MNXM1; mnx:PROTON), H, charge 1, SMILES [H+]
- 15-oxo-lipoxin A4 (MNXM734315; biggM:CE5661), C20H29O5, charge -1, SMILES CCCCCC(=O)/C=C/C=C\C=C\C=C\[C@@H](O)[C@H](O)CCCC(=O)[O-]
- NADPH (MNXM738702; chebi:57783), C21H26N7O17P3, charge -4, SMILES NC(=O)C1=CN([C@@H]2O[C@H](COP(=O)([O-])OP(=O)([O-])OC[C@H]3O[C@@H](N4C=NC5=C4N=CN=C5N)[C@H](OP(=O)([O-])[O-])[C@@H]3O)[C@@H](O)[C@H]2O)C=CC1
- NADP(+) (MNXM5; chebi:58349), C21H25N7O17P3, charge -3, SMILES NC(=O)C1=CC=C[N+]([C@@H]2O[C@H](COP(=O)([O-])OP(=O)([O-])OC[C@H]3O[C@@H](N4C=NC5=C4N=CN=C5N)[C@H](OP(=O)([O-])[O-])[C@@H]3O)[C@@H](O)[C@H]2O)=C1
- 13,14-dihydro-15-oxo-lipoxin A4 (MNXM734282; biggM:CE5662), C20H31O5, charge -1, SMILES CCCCCC(=O)CC/C=C\C=C\C=C\[C@@H](O)[C@H](O)CCCC(=O)[O-]

The same reaction in each source database:
- BiGG RE1954C (RE1954): Nicotinamide adenine dinucleotide phosphate + 13,14-dihydro-15-oxo-lipoxin A4 = H+ + Nicotinamide adenine dinucleotide phosphate - reduced + 15-oxo-lipoxin A4
- VMH RE1954C: h + Nicotinamide adenine dinucleotide phosphate - reduced + 15-oxo-lipoxin A4 => Nicotinamide adenine dinucleotide phosphate + 13,14-dihydro-15-oxo-lipoxin A4
